# MFS;SLC;SLCO
Organism: Homo sapiens
Source: Almen2009, classes

Members (10):
1. SLCO1A2, SLCO1B1, SLCO1B3, SLCO2A1, SLCO2B1, SLCO3A1, SLCO4A1, SLCO4C1, SLCO5A1, SLCO6A1